Isradipine
Homo sapiens, Comparative Toxicogenomics Database, MeSH D017275

Isradipine results in increased expression of mRNA:
- CYP1A1, CYP1A2, CYP2A6, CYP2B6, CYP3A4 (PMID 27732883)

Isradipine results in decreased activity of protein:
- CYP1A1, CYP1B1 (PMID 33814510)
- ABCB11 (PMID 24014644)
- CYP2C9 (PMID 27732883)

Isradipine results in increased activity of protein:
- AHR, NR1I2 (PMID 27732883)
- REN (PMID 2550243)

Isradipine results in increased expression of protein:
- CYP2A6, CYP2B6 (PMID 27732883)

Isradipine results in increased secretion of protein:
- FGF2 (PMID 15257873)

Interactions in context:
- Isradipine inhibits the reaction [ABCB11 protein results in increased transport of Taurocholic Acid] (PMID 24014644)
- CYP3A4 protein affects the metabolism of Isradipine (PMID 15286053)
- Isradipine results in increased expression of and results in decreased activity of CYP3A4 protein (PMID 27732883)
- Isradipine inhibits the reaction [Chenodeoxycholic Acid promotes the reaction [NCOA2 protein modified form binds to NR1H4 protein]] (PMID 27773686)

Effects on cell and tissue processes:
- Isradipine results in increased cell population proliferation, in Gingiva, Fibroblasts, Cells, Cultured (PMID 15257873)
- Adrenergic beta-Antagonists promotes the reaction [Isradipine results in decreased regulation of blood pressure], in Cardiovascular System (PMID 8506674)
- bopindolol promotes the reaction [Isradipine results in decreased regulation of blood pressure], in Cardiovascular System (PMID 1352927)
- Isradipine inhibits the reaction [Cocaine results in increased regulation of blood pressure], in Cardiovascular System (PMID 12957222)
- Isradipine results in decreased regulation of blood pressure, in Cardiovascular System (PMID 1352927, 1827011, 1827026)
- [Naltrexone co-treated with Isradipine] inhibits the reaction [Cocaine results in increased regulation of blood pressure], in Cardiovascular System (PMID 12957222)
- Isradipine results in increased regulation of heart rate, in Heart (PMID 2136968, 2550243, 2966552)
- Isradipine promotes the reaction [Acetylcholine results in increased vasodilation], in Forearm, Blood Vessels (PMID 10325978, 11393673)
- Isradipine results in increased vasodilation, in Blood Vessels (PMID 2966552)
